Operon: rplM->rpsI operon
Species: Bacillus subtilis 168
Database: SubtiWiki

Genes in order:
1. rplM (BSU_01490): ribosomal protein L13 (uL13)
2. rpsI (BSU_01500): ribosomal protein S9 (uS9)

Negative regulation: stringent response
